Relations of Homo sapiens (-)-methyl jasmonate in HumanCyc, through Pathway Commons
Pathway Commons derived these pairs by rule from the database's reactions. Any PMIDs belong to those reactions, and may not test the pair.

(-)-methyl jasmonate is used to produce jasmonate(1-); methanol.